Organism: Novosphingobium aromaticivorans (strain ATCC 700278 / DSM 12444 / CCUG 56034 / CIP 105152 / NBRC 16084 / F199)

Member: Bifunctional protein FolD, gene folD (Saro_3300), UniProt Q2G338, EC 1.5.1.5, 3.5.4.9
  (6R)-5,10-methylene-5,6,7,8-tetrahydrofolate + NADP(+) = (6R)-5,10-methenyltetrahydrofolate + NADPH [RHEA:22812]
  (6R)-5,10-methenyltetrahydrofolate + H2O = (6R)-10-formyltetrahydrofolate + H(+) [RHEA:23700]
  Evidence for the pathway: by sequence model
Member: Serine hydroxymethyltransferase, gene glyA (Saro_2240), UniProt Q2G646, EC 2.1.2.1
  (6R)-5,10-methylene-5,6,7,8-tetrahydrofolate + glycine + H2O = (6S)-5,6,7,8-tetrahydrofolate + L-serine [RHEA:15481]
  Cofactors: pyridoxal 5'-phosphate
  Location: Cytoplasm
  Evidence for the pathway: by sequence model

Pathway: tetrahydrofolate interconversion (one-carbon metabolism) in Novosphingobium aromaticivorans (strain ATCC 700278 / DSM 12444 / CCUG 56034 / CIP 105152 / NBRC 16084 / F199).
